An enzyme

Reaction
- NAD(P)H + H+ + a quinone = NAD(P)+ + a hydroquinone

Reactions in KEGG
- NADPH + H+ + Quinone <=> NADP+ + Hydroquinone (R07359)
- Menaquinone + H+ + NADH <=> Menaquinol + NAD+ (R02964)
- Vitamin K + NADH + H+ <=> Reduced Vitamin K + NAD+ (R03643)
- Phylloquinone + NADH + H+ <=> Phylloquinol + NAD+ (R03816)
- NADH + H+ + Quinone <=> NAD+ + Hydroquinone (R07358)

Substrates
- NADH; NADPH; H+; quinone

Products
- NAD+; NADP+; hydroquinone

Pathways
- Ubiquinone and other terpenoid-quinone biosynthesis (map00130)
- Metabolic pathways (map01100)
- Biosynthesis of secondary metabolites (map01110)

This enzyme is NAD(P)H dehydrogenase (quinone).
EC 1.6.5.2
Class: Oxidoreductases > Acting on NADH or NADPH > With a quinone or similar compound as acceptor
Systematic name: NAD(P)H:quinone oxidoreductase
Also called: menadione reductase; phylloquinone reductase; quinone reductase; dehydrogenase, reduced nicotinamide adenine dinucleotide (phosphate, quinone); DT-diaphorase; flavoprotein NAD(P)H-quinone reductase; menadione oxidoreductase; NAD(P)H dehydrogenase; NAD(P)H menadione reductase; NAD(P)H-quinone dehydrogenase; NAD(P)H-quinone oxidoreductase; NAD(P)H: (quinone-acceptor)oxidoreductase; NAD(P)H: menadione oxidoreductase; NADH-menadione reductase; naphthoquinone reductase; p-benzoquinone reductase; reduced NAD(P)H dehydrogenase; viologen accepting pyridine nucleotide oxidoreductase; vitamin K reductase; diaphorase; reduced nicotinamide-adenine dinucleotide (phosphate) dehydrogenase; vitamin-K reductase; NAD(P)H2 dehydrogenase (quinone); NQO1; QR1; NAD(P)H:(quinone-acceptor) oxidoreductase

Comment
- A flavoprotein. The enzyme catalyses a two-electron reduction and has a preference for short-chain acceptor quinones, such as ubiquinone, benzoquinone, juglone and duroquinone [6]. The animal, but not the plant, form of the enzyme is inhibited by dicoumarol.

Orthologs
- NAD(P)H dehydrogenase (quinone) (lpdA, K23842)
- NAD(P)H dehydrogenase (quinone) (wrbA, K03809): budding yeast RFS1, YCP4, PST2; Arabidopsis AT4G27270, AT4G36750, FQR1, AT5G58800; E. coli wrbA
- NAD(P)H dehydrogenase (quinone) (qorB, K19267): E. coli qorB
- NAD(P)H dehydrogenase (quinone) (NQO1, K00355): human NQO1

History
- EC 1.6.5.2 created 1961, transferred 1965 to EC 1.6.99.2, transferred 2005 to EC 1.6.5.2

References
- Di Prisco G et al. Purification and properties of a soluble reduced nicotinamide-adenine dinucleotide (phosphate) dehydrogenase from the hepatopancreas of Octopus vulgaris. Biochem J 105:455-60 (1967) PMID:4171422
- GIUDITTA A and STRECKER HJ. Purification and some properties of a brain diaphorase. Biochim Biophys Acta 48:10-9 (1961) PMID:13705804
- MAERKI F and MARTIUS C. [Vitamin K reductase, preparation and properties.] Biochem Z 333:111-35 (1960) PMID:13765127
- Misaka E and Nakanishi K. Studies on menadione reductase of bakers' yeast. I. Purification, crystallization and some properties. J Biochem (Tokyo) 53:465-471 (1963)
- WOSILAIT WD. The reduction of vitamin K1 by an enzyme from dog liver. J Biol Chem 235:1196-201 (1960) PMID:13846011
- Sparla F et al. NAD(P)H:(Quinone-Acceptor) Oxidoreductase of Tobacco Leaves Is a Flavin Mononucleotide-Containing Flavoenzyme. Plant Physiol 112:249-258 (1996) PMID:12226388
- Braun M et al. Characterization of the overproduced NADH dehydrogenase fragment of the NADH:ubiquinone oxidoreductase (complex I) from Escherichia coli. Biochemistry 37:1861-7 (1998) PMID:9485311
- Jaiswal AK. Characterization and partial purification of microsomal NAD(P)H:quinone oxidoreductases. Arch Biochem Biophys 375:62-8 (2000) PMID:10683249
- Li R et al. The three-dimensional structure of NAD(P)H:quinone reductase, a flavoprotein involved in cancer chemoprotection and chemotherapy: mechanism of the two-electron reduction. Proc Natl Acad Sci U S A 92:8846-50 (1995) PMID:7568029
